methyl red
Homo sapiens, Comparative Toxicogenomics Database, MeSH C008492

Effects on cell and tissue processes:
- methyl red results in increased negative regulation of cell population proliferation, in Brain, Cell Line, Tumor (PMID 36874201)
